MNXR153823: 16-methyl-3-hydroxy-pentadecanoyl-ACP hydro-lyase

Reaction: 16-methyl-3-hydroxy-pentadecanoyl-ACP = 16-methyl-trans-pentadec-2-enoyl-ACP NAD oxidoreductase A-specific + H2O
Not balanced or not checked.

The same reaction in each source database:
- BiGG 16M3HPAHL (16-methyl-3-hydroxy-pentadecanoyl-ACP hydro-lyase): H2O H2O + 16-methyl-trans-pentadec-2-enoyl-ACP NAD oxidoreductase A-specific = 16-methyl-3-hydroxy-pentadecanoyl-ACP
